Organism: Homo sapiens

Regulation collected from pathway and interaction resources:
- AKT1 (RAC-alpha serine/threonine-protein kinase) acts on [this gene product] [HPRD, PhosphoPoint; PMID 11877387]
- AR (Androgen receptor) regulates transcription of [this gene product] [HTRIdb; PMID 20610535]
- FOXP3 (Forkhead box protein P3) regulates transcription of [this gene product] [HTRIdb; PMID 20554955]

Intercellular roles and location: intracellular, transmembrane

Target: UXS1
Identifier: Q8NBZ7
Protein name: UDP-glucuronic acid decarboxylase 1